Relations of Homo sapiens MIR409 in Comparative Toxicogenomics Database, through Pathway Commons
Gene-to-gene relations here were derived automatically, often by joining two papers through a shared chemical. They need not mean that one gene acts on the other.

MIR409 controls expression of DIO3 [PMID 34166751].
MIR409 is affected by Silver [PMID 26551752]; crocidolite asbestos [PMID 32311379]; decabromodiphenyl ether [PMID 34166751]; hydrogen peroxide [PMID 26339600]; manganese(II) chloride [PMID 28986288]; oligonucleotide [PMID 34166751]; sporidesmin A [PMID 28193462]; valproic acid [PMID 29154799].